Category: Type 2 lipid phosphate phosphatase
Organism: Homo sapiens
Source: UniProt family, family

Members (2):
1. SGPP1, SGPP2